Reaction: Phosphatidylinositol 3,4,5-trisphosphate(plasmodium,C18:0,C18:1) + ADP = Phosphatidylinositol 3,4-bisphosphate(plasmodium,C18:0,C18:1) + ATP
Not balanced or not checked.
Compounds:
- Phosphatidylinositol 3,4,5-trisphosphate(plasmodium,C18:0,C18:1) (MNXM1093625; biggM:pail345p_pf_18_0_18_1)
- ADP (MNXM40333; chebi:456216), C10H12N5O10P2, charge -3, SMILES NC1=NC=NC2=C1N=CN2[C@@H]1O[C@H](COP(=O)([O-])OP(=O)([O-])[O-])[C@@H](O)[C@H]1O
- Phosphatidylinositol 3,4-bisphosphate(plasmodium,C18:0,C18:1) (MNXM1093627; biggM:pail34p_pf_18_0_18_1)
- ATP (MNXM3; chebi:30616), C10H12N5O13P3, charge -4, SMILES NC1=NC=NC2=C1N=CN2[C@@H]1O[C@H](COP(=O)([O-])OP(=O)([O-])OP(=O)([O-])[O-])[C@@H](O)[C@H]1O

The same reaction in each source database:
- BiGG: ADP C10H12N5O10P2 + H+ + Phosphatidylinositol 3,4,5-trisphosphate(plasmodium,C18:0,C18:1) = ATP C10H12N5O13P3 + Phosphatidylinositol 3,4-bisphosphate(plasmodium,C18:0,C18:1)

Names: Phosphatidyl inositol3,4,5triphosphate(C18:0,C18:1)

Source identifiers: BiGG PI34P5K_18_0_18_3
MetaNetX MNXR160716
